# HrcA regulon

Organism: Acidothermus cellulolyticus 11B
Source: RegPrecise 3
Regulator type: Transcription factor
Regulation mode: repressor
Size: 8 genes in 5 operons
Method: comparative genomics reconstruction; positions are relative to the first gene's start codon

Regulated operons:
Operon groS-groL
  Sites: CTGGCACTCTCCTTGACGGAGTGCTAA at -179 (score 6.4); CTGGCACTCTCGACCCGAGGGTGCCAA at -133 (score 6.5)
  groS (Acel_0362): Heat shock protein 60 family co-chaperone GroES
  groL (Acel_0363): Heat shock protein 60 family chaperone GroEL
Operon hrcA-dnaJ-rsmE
  Site: CTGGCACTCGACAACCCTGAGTGCCAA at -78 (score 6.6)
  hrcA (Acel_0783): Heat shock response transcriptional regulator HrcA, HrcA family
  dnaJ (Acel_0784): Chaperone protein DnaJ
  rsmE (Acel_0785): 16S ribosomal RNA methyltransferase
Operon hsp18
  Site: CTAGCACTCGACAGCACCGAGTGCTAA at -54 (score 6.6)
  hsp18 (Acel_0609): Small heat shock protein 18
Operon groL2
  Sites: CTTGCACTCTCGACCCTTGAGTGCTAA at -179 (score 6.5); CTAGCACTCCACATCGGAGAGTGACAA at -144 (score 6.2)
  groL2 (Acel_0101): Heat shock protein 60 family chaperone GroEL
Operon COG2331
  Site: TTAGCAATCGAAGCTACCGAGTGCTAA at -37 (score 5.9)
  COG2331 (Acel_0161): Conserved hypothetical protein

Biological process: Heat shock response
Effector: Heat shock
Regulator family: HrcA
Regulator locus tag: Acel_0783
Regulog: HrcA - Frankineae/Propionibacterineae/Pseudonocardiaceae
